Defects in mitochondrial quality control affect several pathways linked to Parkinson's disease
PINK1/Parkin-Dependent Mitochondrial Surveillance: From Pleiotropy to Parkinson's Disease. Francois Mouton-Liger, et al. Front Mol Neurosci. 2017;10:120. PMC5410576, F2

Defects in mitochondrial quality control affect several pathways linked to Parkinson's disease. PINK1/Parkin-dependent mitochondrial quality control, including mitophagy, the MDV pathway and mitochondrial biogenesis, is essential for cell viability. Alterations of this process in several cell types may be linked to 1/ microglial activation leading to the transcriptional induction of genes encoding components of the NLRP3 inflammasome and IL-1β 2/ energy failure in neurons, due to the presence of damaged mitochondria and 3/ type 2 diabetes (T2DM) and low density lipoprotein (LDL) cholesterol accumulation. Activation of the innate immune system, metabolism dyshomeostasis and energetic defects contribute to neuronal death which is closely linked to Parkinson's disease.
